Regulon: BgrT1 regulon
Organism: Bifidobacterium breve DSM 20213
Source: RegPrecise 3
Regulator type: Transcription factor
Size: 2 genes in 2 operons
Method: comparative genomics reconstruction; positions are relative to the first gene's start codon
Biological process: Beta-glucosides utilization
Regulator family: TetR
Regulator locus tag: BIFBRE_00467
Regulog: BgrT1 - Bifidobacteriaceae

Regulated operons:
Operon bglX1
  Site: ACCTACCAACCGGTTGGT at -172 (score 6.3)
  bglX1 (BIFBRE_00468): Beta-glucosidase (EC 3.2.1.21)
Operon bgrT1
  Site: ACCAACCGGTTGGTAGGT at -92 (score 6.3)
  bgrT1 (BIFBRE_00467): Predicted beta-glucoside specific transcriptional regulator, TetR family
